carboxybiotin (cpd11415) in ModelSEED biochemistry

formula C11H14N2O5S, charge -2, mass 286.0

Formed in:
- ATP + BIOT + H2CO3 <=> H2O + ADP + Phosphate + carboxybiotin (rxn05320)
Consumed in:
- Acetyl-CoA + carboxybiotin <=> Malonyl-CoA + BIOT (rxn05321)